lead chloride
Tellina, Comparative Toxicogenomics Database, MeSH C029891

Effects on cell and tissue processes:
- lead chloride results in increased cellular response to lead ion, in Tissues (PMID 24100051)
- lead chloride results in increased lipid oxidation, in Tissues (PMID 24100051)
- lead chloride results in decreased negative regulation of lysosomal membrane permeability, in Tissues (PMID 24100051)
